Reaction: 2 NAD+ + 2-Butene-1,4-diol <-> 2 NADH + 2 H+ + 2-Butendial (SABIO-RK)

Homo sapiens: alcohol dehydrogenase (EC 1.1.1.1), ADH5 (P11766). Source: Hydrophobic anion activation of human liver chi chi alcohol dehydrogenase (PMID 2043614).
  2-Butene-1,4-diol + NAD+ => NADH + 2-Butendial + H+; tissue liver; cofactor Zn2+; rate law Michaelis-Menten; pH 10, 25 °C; kcat 3.833 s^-1, Km(2-Butene-1,4-diol) 0.046 M, kcat/Km(2-Butene-1,4-diol) 83.33 M^-1 s^-1, concentration(NAD+) 0.0025 M